Curated chemical-gene interactions, Comparative Toxicogenomics Database
Organism: Homo sapiens

The compound results in increased activity of protein:
- F12 (PMID 6343536)

The compound results in increased cleavage of protein:
- F12 (PMID 6343536)

Interactions in context:
- ALB protein promotes the reaction [the compound results in increased activity of F12 protein] (PMID 6343536)
- NOD2 protein binds to the compound (PMID 23880069)
- sulfolipid I inhibits the reaction [NOD2 protein binds to the compound] (PMID 23880069)

Compound: Sulfoglycosphingolipids (MeSH D013433)
